Curated lipid reactions of one Saccharomyces cerevisiae S288c enzyme (SwissLipids):

1. H2O + Triacylglycerol => H+ + Diacylglycerol + Fatty acids (RHEA:12045)
2. 1,2,3-tri-(9Z-octadecenoyl)-glycerol + H2O => (9Z)-octadecenoate + di-(9Z)-octadecenoylglycerol + H+ (RHEA:38576)
3. 1,2-dihexadecanoyl-sn-glycero-3-phosphocholine + H2O => 1-hexadecanoyl-sn-glycero-3-phosphocholine + hexadecanoate + H+ (RHEA:41224)
4. H2O + (9Z-octadecenoyl)-cholesterol => H+ + cholesterol + (9Z)-octadecenoate (RHEA:33876)
5. 1-(9Z-octadecenoyl)-sn-glycero-3-phosphate + (9Z)-octadecenoyl-CoA => CoA + 1,2-di-(9Z-octadecenoyl)-sn-glycero-3-phosphate (RHEA:37132)

This is TGL4 (Triacylglycerol lipase 4, P36165), Saccharomyces cerevisiae S288c.